Lipoprotein biosynthesis (diacylglyceryl transfer) in Pseudomonas entomophila (strain DSM 28517 / CCUG 61470 / CECT 7985 / L48)

Class: Protein modification

Member: Phosphatidylglycerol--prolipoprotein diacylglyceryl transferase, gene lgt (PSEEN5235), UniProt Q1I3C6, EC 2.5.1.145
  L-cysteinyl-[prolipoprotein] + a 1,2-diacyl-sn-glycero-3-phospho-(1'-sn-glycerol) = an S-1,2-diacyl-sn-glyceryl-L-cysteinyl-[prolipoprotein] + sn-glycerol 1-phosphate + H(+) [RHEA:56712]
  Location: Cell inner membrane; Multi-pass membrane protein
  Evidence for the pathway: by sequence model
